DLEU2L (Homo sapiens): relations recorded in Comparative Toxicogenomics Database

DLEU2L is affected by 2,3,7,8-tetrachlorodibenzodioxine [PMID 26159488]; Resveratrol [PMID 19167446]; S-(1,2-dichlorovinyl)-L-cysteine [PMID 35811015]; aflatoxin B1 [PMID 27153756]; butanal [PMID 26079696]; coumestrol [PMID 19167446]; lipopolysaccharide [PMID 35811015]; sodium arsenite [PMID 29301061].